Pathway figure: Connexin43 in Musculoskeletal System: New Targets for Development and Disease Progression
Paper: Connexin43 in Musculoskeletal System: New Targets for Development and Disease Progression. Senbo An, et al. Aging Dis. 2022 Dec 1;13(6):1715-1732. PMC9662276, F3

Caption: Mechanoreception associated with Cx43-HCs in osteocytes. FFS is transmitted through the ECM and glycocalyx at synapses, acts on integrin αVβ3 located in dendrites, and activates the PI3K/AKT signaling pathway through adherent FAK. Activated AKT directly phosphorylates Cx43 and the cytoplasmic domain of integrin α5 at the cell body membrane, causing integrin α5β1 to change conformation, ultimately leading to the opening of HC channels and allowing small bone anabolic factors such as pge2 and passage of ATP.
